NAD(+) biosynthesis in Vibrio atlanticus (strain LGP32) (Vibrio splendidus (strain Mel32))

Class: Cofactor biosynthesis

Sub-pathway: NAD(+) from deamido-NAD(+) (ammonia route)
Step 1 of 1: NH(3)-dependent NAD(+) synthetase, gene nadE (VS_II0275), UniProt B7VQP3, EC 6.3.1.5
  deamido-NAD(+) + NH4(+) + ATP = AMP + diphosphate + NAD(+) + H(+) [RHEA:21188]
  Function: Catalyzes the ATP-dependent amidation of deamido-NAD to form NAD. Uses ammonia as a nitrogen source.
  Evidence for the pathway: by sequence model
